Reaction: H2O + Met-Gly-Met-Met <-> L-Methionine + Gly-Met-Met (SABIO-RK)
MetaNetX Reaction: MNXR132922

Escherichia coli: methionyl aminopeptidase (EC 3.4.11.18), map (P0AE18). Source: Kinetic and spectroscopic characterization of the H178A methionyl aminopeptidase from Escherichia coli (PMID 12755633).
  Met-Gly-Met-Met + H2O => L-Methionine + Gly-Met-Met; cofactor Co2+; rate law Michaelis-Menten; recombinant; pH 7.5, 30 °C; concentration(unknown compound) 2e-06 M, concentration(Co2+) 1.2e-05 M, Km(Met-Gly-Met-Met) 0.0032 ± 0.0001 M, Vmax 0.001283 ± 5e-05 mol s^-1 g^-1, kcat/Km(Met-Gly-Met-Met) 1.22e+04 M^-1 s^-1, concentration(Met-Gly-Met-Met) 0 to 0.016 M, kcat 39 s^-1
  Met-Gly-Met-Met + H2O => Gly-Met-Met + L-Methionine; cofactor Co2+
  H2O + Met-Gly-Met-Met => L-Methionine + Gly-Met-Met; cofactor Fe2+; rate law Michaelis-Menten; recombinant; pH 7.5, 30 °C; kcat 28 s^-1, concentration(Met-Gly-Met-Met) 0 to 0.016 M, concentration(Fe2+) 1.2e-05 M, Vmax 0.0009167 ± 5e-05 mol s^-1 g^-1, concentration(unknown compound) 2e-06 M, kcat/Km(Met-Gly-Met-Met) 1.4e+04 M^-1 s^-1, Km(Met-Gly-Met-Met) 0.002 ± 0.0003 M
  H2O + Met-Gly-Met-Met => L-Methionine + Gly-Met-Met; cofactor Fe2+
  H2O + Met-Gly-Met-Met => L-Methionine + Gly-Met-Met; cofactor Co2+; rate law Michaelis-Menten (pH-dependent); recombinant; pH 5.5, 30 °C; kcat 83.33 ± 16.67 s^-1, kcat/Km(Met-Gly-Met-Met) 1.833e+06 ± 3.333e+05 M^-1 s^-1, concentration(H+) 1e-09 to 1e-06 ± 1e-06 M, concentration(Co2+) 1.2e-05 M, pKa 7.7 ± 0.5, pKa 7.2 ± 0.1, concentration(unknown compound) 2e-06 M, pKa 6.6 ± 0.6, pKa 7.7 ± 0.1, concentration(Met-Gly-Met-Met) 0 to 0.016 M
Mycobacterium tuberculosis: methionyl aminopeptidase (EC 3.4.11.18), map (P9WK19). Source: Expression and characterization of two functional methionine aminopeptidases from Mycobacterium tuberculosis H37Rv (PMID 19688379).
  H2O + Met-Gly-Met-Met => L-Methionine + Gly-Met-Met; cofactor Co2+; recombinant; 37 °C; concentration(Met-Gly-Met-Met) 0.0001 to 0.004 M, concentration(Co2+) 0.0002 M, kcat 39.4 s^-1, Km(Met-Gly-Met-Met) 5.8e-05 M
Mycobacterium tuberculosis: methionyl aminopeptidase (EC 3.4.11.18), map-1 (P9WK21). Source: Expression and characterization of two functional methionine aminopeptidases from Mycobacterium tuberculosis H37Rv (PMID 19688379).
  Met-Gly-Met-Met + H2O => L-Methionine + Gly-Met-Met; cofactor Co2+; recombinant; 37 °C; concentration(Co2+) 0.0002 M, concentration(Met-Gly-Met-Met) 0.0001 to 0.004 M, Km(Met-Gly-Met-Met) 0.000328 M, kcat 11.5 s^-1